7-keto 8-aminopelargonic acid transporter (BIO5, UniProt P53744)

Organism: Saccharomyces cerevisiae S288C

Transport
Polyethylene glycol: Extracellular Space => Cytosol; transporter in Inner Membrane

Function
Transport into the cell of 7-keto 8-aminopelargonic acid.